Formation of estrogens, catechol estrogen metabolic pathway and DNA adducts of estrogens
Depurinating estrogen-DNA adducts, generators of cancer initiation: their minimization leads to cancer prevention. Ercole L. Cavalieri, et al. Clin Transl Med. 2016;5:12. PMC4792821, F2

Formation of estrogens, catechol estrogen metabolic pathway and DNA adducts of estrogens. Activating enzymes and depurinating DNA adducts are in red and protective enzymes are in green. N-acetylcysteine (NAC, shown in blue) and resveratrol (Res, shown in burgundy) indicate the various steps where NAC and Res can improve unbalanced estrogen metabolism by reducing formation of depurinating estrogen-DNA adducts

Possible Mus musculus genes, matched automatically to the figure's text: oh, Och, Comt, Cyp1b1
